# SPSB2
Organism: Homo sapiens
Identifier: Q99619
Protein name: SPRY domain-containing SOCS box protein 2

Regulation collected from pathway and interaction resources:
- Binding partners, no direction known: CUL5 [HINT, InnateDB; PMID 15601820, 33961781]; ELOB [HINT, InnateDB; PMID 15601820, 33961781]; ELOC [HINT, InnateDB, IntAct, Lit-BM-17; PMID 15601820, 19159283, 33961781, 21199876]; PAWR [ELM, HINT, LMPID; PMID 20561531, 33961781]; RNF7 [HINT, InnateDB; PMID 15601820, 33961781]

Intercellular roles and location: intracellular